Curated chemical-gene interactions, Comparative Toxicogenomics Database
Organism: Homo sapiens

The compound results in increased phosphorylation of protein:
- FYN, LCK, LYN (PMID 14572611)

The compound results in increased activity of protein:
- CASP3 (PMID 14572611)

Interactions in context:
- benzoylcarbonyl-aspartyl-glutamyl-valyl-aspartyl-fluoromethyl ketone inhibits the reaction [the compound results in increased activity of CASP3 protein] (PMID 14572611)
- CAT protein inhibits the reaction [the compound results in increased activity of CASP3 protein] (PMID 14572611)
- CAT protein inhibits the reaction [the compound results in increased phosphorylation of FYN protein] (PMID 14572611)
- CAT protein inhibits the reaction [the compound results in increased phosphorylation of LCK protein] (PMID 14572611)
- CAT protein inhibits the reaction [the compound results in increased phosphorylation of LYN protein] (PMID 14572611)
- AG 1879 inhibits the reaction [the compound results in increased phosphorylation of FYN protein] (PMID 14572611)
- alpha-Tocopherol inhibits the reaction [the compound results in increased phosphorylation of FYN protein] (PMID 14572611)
- Ascorbic Acid inhibits the reaction [the compound results in increased phosphorylation of FYN protein] (PMID 14572611)
- Glutathione inhibits the reaction [the compound results in increased phosphorylation of FYN protein] (PMID 14572611)
- AG 1879 inhibits the reaction [the compound results in increased phosphorylation of LCK protein] (PMID 14572611)
- alpha-Tocopherol inhibits the reaction [the compound results in increased phosphorylation of LCK protein] (PMID 14572611)
- Ascorbic Acid inhibits the reaction [the compound results in increased phosphorylation of LCK protein] (PMID 14572611)
- Glutathione inhibits the reaction [the compound results in increased phosphorylation of LCK protein] (PMID 14572611)
- AG 1879 inhibits the reaction [the compound results in increased phosphorylation of LYN protein] (PMID 14572611)
- alpha-Tocopherol inhibits the reaction [the compound results in increased phosphorylation of LYN protein] (PMID 14572611)
- Ascorbic Acid inhibits the reaction [the compound results in increased phosphorylation of LYN protein] (PMID 14572611)
- Glutathione inhibits the reaction [the compound results in increased phosphorylation of LYN protein] (PMID 14572611)

Compound: bis(2-hydroxy-2-ethylbutanoato)oxochromate(V) (MeSH C083520)
